Reaction: H(+) (MNXM1) + 1-phenyl-1,2-propanedione (MNXM4241) + NADPH (MNXM738702) = NADP(+) (MNXM5) + 2-hydroxy-1-phenyl-1-propanone (MNXM6708)
Mass and charge balanced.

The same reaction in each source database:
- MetaCyc: 2-hydroxypropiophenone + NADP+ = 1-phenyl-1,2-propanedione + NADPH + H+
- Rhea: 2-hydroxy-1-phenyl-1-propanone + NADP(+) = 1-phenyl-1,2-propanedione + NADPH + H(+)
- ModelSEED: NADP + 2-hydroxy-1-phenyl-1-propanone = NADPH + H+ + Pyruvophenone

Names: benzil reductase [(S)-benzoin forming]
EC numbers: 1.1.1.320 (benzil reductase [(S)-benzoin forming])
Source identifiers: MetaCyc RXN-14054, Rhea 31891, ModelSEED rxn42907
MetaNetX MNXR118501
